Cystinosin (gene CTNS, UniProt O60931, HMDBP10818, locus 17p13)

Organism: Homo sapiens
Location: Lysosome membrane; Multi-pass membrane protein
General function: Involved in L-cystine transmembrane transporter activity
Specific function: Thought to transport cystine out of lysosomes

Associated metabolites
L-Cystine (PMID 11689434); Cystine

Pathways
Beta-mercaptolactate-cysteine disulfiduria (SMP00499); Cysteine Metabolism (SMP00013); Cystinosis, ocular nonnephropathic (SMP00722)

References
PMID 14702039, PMID 15489334, PMID 16625196, PMID 17897319, PMID 10673275, PMID 9537412, PMID 10068513, PMID 10571941, PMID 9792862, PMID 10482956, PMID 10444339, PMID 10556299, PMID 12442267